beta-L-Arabinose 1-phosphate (cpd02428) in ModelSEED biochemistry

formula C5H9O8P, charge -2, mass 229.0; SMILES O=P([O-])([O-])O[C@H]1OC[C@H](O)[C@H](O)[C@H]1O; InChIKey ILXHFXFPPZGENN-QMKXCQHVSA-L

Synonyms: 1-O-phosphonato-beta-L-arabinopyranose; beta-L-arabinopyranose 1-phosphate; beta-L-arabinose 1-P; beta-L-arabinose 1-phosphate dianion

KEGG C03906; MetaCyc CPD-1825; ChEBI 57521; BiGG B_ara1p

Formed in:
- ATP + L-Arabinose <=> ADP + H+ + beta-L-Arabinose 1-phosphate (rxn01287, EC 2.7.1.46)
- ATP + beta-L-Arabinose <=> ADP + H+ + beta-L-Arabinose 1-phosphate (rxn15234, EC 2.7.1.46)
- ATP + alpha-L-Arabinose <=> ADP + H+ + beta-L-Arabinose 1-phosphate (rxn15235, EC 2.7.1.46)
- ATP + L-ARABINOSE <=> ADP + H+ + beta-L-Arabinose 1-phosphate (rxn20000, EC 2.7.1.46)
- ATP + beta-L-arabinopyranose <=> ADP + H+ + beta-L-Arabinose 1-phosphate (rxn36751, EC 2.7.1.46)
Consumed in:
- UTP + H+ + beta-L-Arabinose 1-phosphate <=> PPi + UDP-L-arabinose (rxn06306, EC 2.7.7.64)
- UDP + H+ + beta-L-Arabinose 1-phosphate <=> Phosphate + UDP-L-arabinose (rxn11974, EC 2.7.7.37)
- UDP + H+ + beta-L-Arabinose 1-phosphate <=> Phosphate + UDP-L-ARABINOSE (rxn24285, EC 2.7.7.37)
- UTP + H+ + beta-L-Arabinose 1-phosphate <=> PPi + UDP-L-ARABINOSE (rxn24286, EC 2.7.7.37)
- UDP + H+ + beta-L-Arabinose 1-phosphate <=> Phosphate + UDP-L-arabinofuranose (rxn37281, EC 2.7.7.37)